Category: Protease inhibitor I35 (TIMP)
Organism: Homo sapiens
Source: UniProt family, family

Members (4):
TIMP1, TIMP2, TIMP3, TIMP4